NPC1L1: innate immunity interactions
Curated in InnateDB. Organism: Homo sapiens.

NPC1L1 interacts with HNF1A (transcriptional regulation; NPC1L1 dna). chromatin immunoprecipitation assay, liver, PMID 20460578
SREBF2 interacts with NPC1L1 (transcriptional regulation; NPC1L1 dna). chromatin immunoprecipitation assay, liver, PMID 20460578